Biosynthesis of UNII-YC2Q1O94PT in Alternaria alternata

Organism: Alternaria alternata (NCBI taxon 5599)
Biosynthetic class: PKS
Locus: AB725683.1
Annotation: completeness unknown, quality questionable.

Compounds
- UNII-YC2Q1O94PT: C19H30O6, 354.2042 Da; SMILES C/C=C(\C)/[C@H]([C@@H](C)/C=C/[C@H]([C@@H](C)[C@H](C[C@@H]1CC(=CC(=O)O1)O)O)O)O; database ids pubchem:54720478

Genes, in cluster order
- ACRTS2 (BAN19720.1): polyketide synthase. predicted role: biosynthetic; domain order PKS_KS(Iterative-KS) - PKS_AT - PKS_DH - cMT - PKS_ER - PKS_KR - PKS_PP

References: PMID 22835272